bisphenol A
Perinereis aibuhitensis, Comparative Toxicogenomics Database, MeSH C006780

Bisphenol A results in increased expression of mRNA:
- HSDL2 (PMID 36675957)

Bisphenol A results in increased expression of protein:
- HSDL2 (PMID 36675957)
